A biochemical reaction

Equation:
3alpha,7alpha,12alpha-Trihydroxy-5beta-cholestane + NAD+ <=> 7alpha,12alpha-Dihydroxy-5beta-cholestan-3-one + NADH + H+

Compounds:
* NAD+ (C00003, C21H28N7O14P2)
* NADH (C00004, C21H29N7O14P2)
* H+ (C00080, H)
* 7alpha,12alpha-Dihydroxy-5beta-cholestan-3-one (C05453, C27H46O3)
* 3alpha,7alpha,12alpha-Trihydroxy-5beta-cholestane (C05454, C27H48O3)

Substrate-product pairs:
* NAD+ / NADH (RC00001)
* 7alpha,12alpha-Dihydroxy-5beta-cholestan-3-one / 3alpha,7alpha,12alpha-Trihydroxy-5beta-cholestane (RC00144)

Pathways:
* Primary bile acid biosynthesis (map00120)
* Metabolic pathways (map01100)

Modules:
* Bile acid biosynthesis, cholesterol => cholate/chenodeoxycholate (M00104)

The reaction described above: 3alpha,7alpha,12alpha-trihydroxy-5beta-cholestane:NAD+ oxidoreductase (B-specific)
KEGG reaction R04824

Enzymes:
* 3alpha-hydroxysteroid 3-dehydrogenase (Si-specific) (EC 1.1.1.50)

Orthologs:
* 3alpha-hydroxysteroid 3-dehydrogenase / chlordecone reductase (AKR1C4, K00037): human AKR1C4
